Therapeutic strategies of nanomedicines against mitochondrial dysfunction‐induced metabolic diseases
Nanomedicines Against Mitochondrial Dysfunction‐Induced Metabolic Diseases. Ke Xu, et al. Adv Sci (Weinh). 2025 Dec;12(48). PMC12752600, F6

Therapeutic strategies of nanomedicines against mitochondrial dysfunction‐induced metabolic diseases. Nanomedicines synergistically intervene in mitochondrial dysfunction‐induced metabolic diseases through three mechanisms, activating biosynthetic pathways (such as PGC‐1α), regulating the balance between fission and fusion (Drp1/MFN1), and enhancing antioxidant defense (clearing ROS/repair enzymes), thereby reversing mitochondrial dysfunction in multiple dimensions. Created in https://BioRender.com
